Left side:
- (2R)-hydroxybutanoyl-CoA [(R)-2-hydroxybutanoyl-CoA(4−)]: CHEBI:87474; formula C25H38N7O18P3S, charge -4; SMILES CC[C@@H](O)C(=O)SCCNC(=O)CCNC(=O)[C@H](O)C(C)(C)COP(=O)([O-])OP(=O)([O-])OC[C@H]1O[C@@H](n2cnc3c(N)ncnc32)[C@H](O)[C@@H]1OP(=O)([O-])[O-]
Right side:
- (2E)-butenoyl-CoA [crotonoyl-CoA(4−)]: CHEBI:57332; formula C25H36N7O17P3S, charge -4; SMILES C/C=C/C(=O)SCCNC(=O)CCNC(=O)[C@H](O)C(C)(C)COP(=O)([O-])OP(=O)([O-])OC[C@H]1O[C@@H](n2cnc3c(N)ncnc32)[C@H](O)[C@@H]1OP(=O)([O-])[O-]
- H2O [water]: CHEBI:15377; formula H2O, charge 0; SMILES O
Reaction SMILES (left to right): CC[C@@H](O)C(=O)SCCNC(=O)CCNC(=O)[C@H](O)C(C)(C)COP(=O)([O-])OP(=O)([O-])OC[C@H]1O[C@@H](N2C=NC3=C2N=CN=C3N)[C@H](O)[C@@H]1OP(=O)([O-])[O-]>>C/C=C/C(=O)SCCNC(=O)CCNC(=O)[C@H](O)C(C)(C)COP(=O)([O-])OP(=O)([O-])OC[C@H]1O[C@@H](N2C=NC3=C2N=CN=C3N)[C@H](O)[C@@H]1OP(=O)([O-])[O-].[H]O[H]
Status: approved, chemically balanced.

Enzymes curated in Swiss-Prot (2 proteins, 1 organisms):
- Anaerotignum propionicum (Clostridium propionicum): lcdB, Lactoyl-CoA dehydratase subunit beta (G3KIM3); lcdA, Lactoyl-CoA dehydratase subunit alpha (G3KIM4)

Literature: PMID:1597194

These participants make up RHEA:47176: (2R)-hydroxybutanoyl-CoA = (2E)-butenoyl-CoA + H2O
